Organism: Homo sapiens

Regulation collected from pathway and interaction resources:
1. CDK9 (Cyclin-dependent kinase 9) acts on [this gene product] [HINT, HPRD, PhosphoPoint; PMID 20153263, 21729782, 23471103, 24843025, 32707033, 33961781, 12065898]
2. ATM (Serine-protein kinase ATM) acts on [this gene product] [SPIKE; PMID 17525332]
3. ATR (Serine/threonine-protein kinase ATR) acts on [this gene product] [SPIKE; PMID 18077418]
4. Binding partners, no direction known: CCNT1 [HINT, HPRD, IntAct; PMID 20153263, 21729782, 23471103, 24727379, 24843025, 27731797, 30514815, 33961781, 12065898]; MED26 [HINT, SPIKE; PMID 15175163, 21729782, 17145710]; MLLT1 [HINT, HPRD, IntAct, Lit-BM-17, SPIKE; PMID 15856011, 20153263, 21729782, 21873227, 33961781, 20431927, 25921070]; MLLT3 [HINT, SPIKE; PMID 20153263, 21729782, 21873227]; SIAH1 [HPRD, LMPID, SPIKE; PMID 16189514, 15459319, 17145710]; TRAF2 [HPRD, SPIKE; PMID 16189514, 17145710]

Intercellular roles and location: intracellular

Target: AFF4
Identifier: Q9UHB7
Protein name: AF4/FMR2 family member 4